Relations of Homo sapiens TEX36-AS1 in Comparative Toxicogenomics Database, through Pathway Commons

TEX36-AS1 is affected by benzo[a]pyrene [PMID 27901495]; folic acid [PMID 21867686].